Tryptophan 5-hydroxylase 2 (gene TPH2, UniProt Q8IWU9, HMDBP00471, locus 12q21.1); also called Neuronal tryptophan hydroxylase, Tryptophan 5-monooxygenase 2

Organism: Homo sapiens
Type: enzyme
EC: 1.14.16.4
General function: Involved in amino acid binding
Domains: Biopterin_H (PF00351), ACT (PF01842)

Reactions:
Tetrahydrobiopterin + L-Tryptophan + Oxygen = 5-Hydroxy-L-tryptophan + 4a-Carbinolamine tetrahydrobiopterin + Water (experimental data; R01814)

Pathways:
Serotonergic synapse (map04726); serotonin biosynthesis; Tryptophan metabolism (map00380)

Associated metabolites:
5-Hydroxy-L-tryptophan; L-Tryptophan (PMID 16806105, 17408646, 17519505, 17492791, 17666043); Tetrahydrobiopterin; Fe2+; Oxygen; Water; 4a-Hydroxytetrahydrobiopterin; 4a-Carbinolamine tetrahydrobiopterin

Gene Ontology:
Biological process: small molecule metabolic process; response to glucocorticoid stimulus; circadian rhythm; response to stress; response to calcium ion; response to estrogen stimulus; indolalkylamine biosynthetic process; response to nutrient levels; aromatic amino acid family metabolic process; serotonin biosynthetic process; response to activity; cellular response to lithium ion
Cellular component: cytosol; neuron projection
Function: cation binding; tryptophan 5-monooxygenase activity; monooxygenase activity; ion binding; metal ion binding; binding; catalytic activity; transition metal ion binding; carboxylic acid binding; amino acid binding; oxidoreductase activity; iron ion binding; oxidoreductase activity, acting on paired donors, with incorporation or reduction of molecular oxygen, reduced pteridine as one donor, and incorporation of one atom of oxygen
Molecular function: amino acid binding; iron ion binding; tryptophan 5-monooxygenase activity
Process: metabolic process; cellular metabolic process; serotonin biosynthetic process; serotonin metabolic process; indolalkylamine metabolic process; aromatic amino acid family metabolic process; cellular biogenic amine metabolic process; cellular amino acid derivative metabolic process; cellular amino acid metabolic process; cellular amino acid and derivative metabolic process; oxidation reduction

References:
PMID 16541075, PMID 17287340, PMID 12511643, PMID 17905754, PMID 15629698, PMID 18347598, PMID 19319927